Proteins, peptides and amino acids metabolism in Saccharomyces cerevisiae S288C
Subsystem of OptFlux repository model iTO977, a genome-scale metabolic model of Saccharomyces cerevisiae S288C. It holds 2 reactions and 3 genes.

1. Glycylpeptide N-tetradecanoyltransferase, EC 2.3.1.97
   myristoyl-CoA_C35H62N7O17P3S + glycylpeptide_C4H7N2O3R => coenzyme A_C21H36N7O16P3S + N-tetradecanoylglycylpeptide_C18H33N2O4R  (cytoplasm)
   Genes: NMT1

2. N-terminal acetyltransferase A complex subunit NAT1, EC 2.3.1.88
   peptide + acetyl-CoA_C23H38N7O17P3S => coenzyme A_C21H36N7O16P3S + Nalpha-acetylpeptide  (cytoplasm)
   Genes: NAT1 or NAT2